Organism: Arabidopsis thaliana
Assembly: Heterotetramer

Components:
ASK20 (SKP1-like protein 20, UniProt A8MQG7), 1 copy
jasmonates (CHEBI:24937), 1 copy
zinc(2+) (CHEBI:29105), 3 copies
COI1 (Coronatine-insensitive protein 1, UniProt O04197), 1 copy
RBX1A (RING-box protein 1a, UniProt Q940X7), 1 copy
CUL2 (Cullin-2, UniProt Q9SRZ0), 1 copy

EC: 2.3.2.27
Evidence: biological system reconstruction evidence based on inference from background scientific knowledge used in manual assertion (ECO:0005547)
References: PMID 21554755, PMID 20927106

Complex: SCF(COI1) ubiquitin ligase complex, variant CUL2-RBX1A-ASK20
Complex Portal accession: CPX-1490
Also called: Cullin-RING ubiquitin Ligase 1 complex; Cullin-Really Interesting New Gene E3 Ligase 1; Cullin-RING E3 ubiquitin ligase 1; SCF-COI1 ubiquitin-ligase complex; CRL1 complex; Cullin-RING Ligase 1 complex

SCF(COI1) is a member of the SCF (Skp1-Cullin-F-box) E3 ubiquitin ligase family, which catalyse the last step of ubiquitination cascade, promoting transfer of ubiquitin from an E2 enzyme to form a covalent bond with a substrate lysine. It perceives jasmonate signal and degrades Jasmonate ZIM Domain (JAZ) proteins, which repress the transcription factor MYC2 (Q39204) that binds to cis-acting elements of jasmonate response genes.

Properties: CUL2 is rigid and elongated and functions as a scaffold in the complex. ASK20 binds to the N-terminal Cullin repeat region 1 of CUL2 (CR1) and acts as an adapter recruiting the F-box protein COI1 which binds jasmonate and the substrate JAZ proteins. RBX1A binds to the C-terminal cullin-homology domain of CUL2 (CH) and recruits the E2 enzyme. N-terminal tri-helical F-box motif of COI1 binds to ASK20 via its C-terminal horseshoe-shaped solenoid domain formed by 18 tandem leucine-rich repeats (LRR). The top surface of the COI1 LRR domain has three long intra-repeat loops (loop-2, loop-12 and loop-14) that are involved in hormone and polypeptide substrate binding. The short Glu200-Val220 sequence of JAZ family protein TIFY10A (Q9LMA8) functions as the JAZ1 degron. Inositol pentakisphosphate functions as a cofactor of COI1 and potentiates jasmonate perception by the complex.

Gene Ontology: jasmonic acid mediated signaling pathway (GO:0009867); response to jasmonic acid (GO:0009753); SCF ubiquitin ligase complex (GO:0019005)